Category: Congenital absence of kidneys syndrome
Organism: Homo sapiens
Source: DisGeNet, disease

Members (6):
1. FGF20, FREM1, GREB1L, ITGA8, PAX2, RET